zomepirac glucuronide
Bos taurus, Comparative Toxicogenomics Database, MeSH C027368

Zomepirac glucuronide binds to protein:
- ALB (PMID 1981713)
